Caption: Circadian regulation of GC release. Light input from the retina entrains SCN master circadian clock, which in turn can time GC release through input to preautonomic or CRH-containing neurons in the paraventricular nucleus (PVN) and two distinct regulatory branches: one regulatory pathway dependent on ACTH release and the other through an autonomic multisynaptic pathway. Autonomic multisynaptic input to the adrenal either modulates adrenal sensitivity to ACTH (A) or GC synthesis/release directly (B).
Paper: Circadian Regulation of Cortisol Release in Behaviorally Split Golden Hamsters. Travis R. Lilley, et al. Endocrinology. 2012 Feb;153(2):732-738. PMC3275398, Fig. 3
Pathway figure: Circadian regulation of GC release
